Kinetic measurements of one enzymatic reaction
Rattus norvegicus: ceramidase (EC 3.5.1.23), Asah2 (Q91XT9). Source: Purification and characterization of a membrane-bound nonlysosomal ceramidase from rat brain (PMID 10488143).
  forward direction; tissue brain; rate law Michaelis-Menten; 37 °C; concentration(N-Palmitoylsphinganine) 1e-05 to 0.0002 M, Km(N-Palmitoylsphinganine) 0.0384 mol, Vmax 2e-05 mol s^-1 g^-1, concentration(unknown compound) 0.001 to 0.002 mg/ml

Reaction: H2O + N-Palmitoylsphinganine <-> Palmitate + Sphinganine (SABIO-RK)